Reaction: NADH + H+ + O2 + Leukotriene B4 <-> NAD+ + H2O + 19-OH-Leukotriene B4 (SABIO-RK)

Rattus norvegicus: leukotriene-B4 20-monooxygenase (EC 1.14.14.94), Cyp4f3 (Q3MID2). Source: Biochemical Characterization of Hepatic Microsomal Leukotriene B4 Hydroxylases (PMID 3027095).
  Leukotriene B4 + O2 + H+ + NADH => H2O + 19-OH-Leukotriene B4 + NAD+; tissue liver; pH 7.5, 37 °C; concentration(NADH) 0.001 M, Vmax 1.225e-09 mol s^-1 g^-1, Km(Leukotriene B4) 6.152e-05 M
  O2 + NADH + H+ + Leukotriene B4 => 19-OH-Leukotriene B4 + H2O + NAD+; tissue liver; pH 7.5, 37 °C; Km(NADH) 0.0001537 M, Vmax 4.333e-11 mol s^-1 g^-1